MNXR206676: reaction in the MetaNetX namespace

Reaction: 6,7-dihydro-5-oxo-12-epi-LTB4 + ATP + CoA = diphosphate + 5-oxo-12(R)-hydroxy-eicosa-8E,10E,14Z-trienoyl-CoA + H(+) + AMP
Mass and charge balanced.
Compounds:
- 6,7-dihydro-5-oxo-12-epi-LTB4 (MNXM1107223; chebi:175293), C20H32O4, charge 0, SMILES CCCCC/C=C\C[C@@H](O)/C=C/C=C/CCC(=O)CCCC(=O)O
- ATP (MNXM3; chebi:30616), C10H12N5O13P3, charge -4, SMILES NC1=NC=NC2=C1N=CN2[C@@H]1O[C@H](COP(=O)([O-])OP(=O)([O-])OP(=O)([O-])[O-])[C@@H](O)[C@H]1O
- CoA (MNXM727276; chebi:57287), C21H32N7O16P3S, charge -4, SMILES CC(C)(COP(=O)([O-])OP(=O)([O-])OC[C@H]1O[C@@H](N2C=NC3=C2N=CN=C3N)[C@H](O)[C@@H]1OP(=O)([O-])[O-])[C@@H](O)C(=O)NCCC(=O)NCCS
- diphosphate (MNXM11; chebi:33019), HO7P2, charge -3, SMILES [H]OP(=O)([O-])OP(=O)([O-])[O-]
- 5-oxo-12(R)-hydroxy-eicosa-8E,10E,14Z-trienoyl-CoA (MNXM1560397; vmhM:CE5348), C41H62N7O19P3S, charge -4, SMILES CCCCC/C=C/C[C@H](O)/C=C/C=C/CCC(=O)CCCC(=O)SCCN=C([O-])CCN=C([O-])[C@@H](O)C(C)(C)COP(=O)(O)OP(=O)(O)OC[C@@H]1O[C@H](N2C=NC3=C(N)N=CN=C32)[C@@H](O)[C@H]1OP(=O)([O-])[O-]
- H(+) (MNXM1; mnx:PROTON), H, charge 1, SMILES [H+]
- AMP (MNXM728294; chebi:456215), C10H12N5O7P, charge -2, SMILES NC1=NC=NC2=C1N=CN2[C@@H]1O[C@H](COP(=O)([O-])[O-])[C@@H](O)[C@H]1O

The same reaction in each source database:
- VMH RE3335M: Coenzyme A + ATP + 6,7-dihydro-5-oxo-12-epi-leukotriene B => AMP + Diphosphate + 5-oxo-12(R)-hydroxy-eicosa-8E,10E,14Z-trienoyl-CoA
- VMH RE3335R: ATP + Coenzyme A + 6,7-dihydro-5-oxo-12-epi-leukotriene B => AMP + Diphosphate + 5-oxo-12(R)-hydroxy-eicosa-8E,10E,14Z-trienoyl-CoA
- VMH RE3335X: Coenzyme A + ATP + 6,7-dihydro-5-oxo-12-epi-leukotriene B => AMP + Diphosphate + 5-oxo-12(R)-hydroxy-eicosa-8E,10E,14Z-trienoyl-CoA
